FZD8
Organism: Homo sapiens

Complexes listed under this subunit:
1. FZD8 x2 [PDB; PDB:6ndz, PDB:5un6, PDB:5un5]